1-(2-(3-methoxyphenyl)ethyl)phenoxy-3-(dimethylamino)-2-propanol
Homo sapiens, Comparative Toxicogenomics Database, MeSH C099060

Interactions in context:
- 1-(2-(3-methoxyphenyl)ethyl)phenoxy-3-(dimethylamino)-2-propanol inhibits the reaction [Prazosin binds to ADRA1A protein] (PMID 11937776)
- 1-(2-(3-methoxyphenyl)ethyl)phenoxy-3-(dimethylamino)-2-propanol inhibits the reaction [Prazosin binds to ADRA1B protein] (PMID 11937776)
- 1-(2-(3-methoxyphenyl)ethyl)phenoxy-3-(dimethylamino)-2-propanol inhibits the reaction [Prazosin binds to ADRA1D protein] (PMID 11937776)
